A mathematical model (Xenopus laevis)

Compartments: compartment (size 1)

Species
- CDK1_active: initial 0; UniProt P35567 cdk1-a

Reactions
1. R1 Cdk1 activation by cyclin synthesis: (nothing) => CDK1_active
   rate = compartment * Constant_flux__irreversible(a1)
   NCIT:C64382
2. R2 Cdk1 inactivation by APC_active: CDK1_active => (nothing)
   rate = compartment * function_for_cdk1_inactivation_1(CDK1_active, b1, k1, n1)

Functions
- Constant_flux__irreversible(v) = v
- function_for_cdk1_inactivation_1(CDK1_active, b1, k1, n1) = b1 * CDK1_active^(n1 + 1) / (k1^n1 + CDK1_active^n1)

Parameters
a1 = 0.1; b1 = 1; k1 = 0.5; n1 = 8

This is ferrel2011 - autonomous biochemical oscillator in cell cycle in Xenopus laevis v2 (BioModels BIOMD0000000936).

Organism: Xenopus laevis
Publication: PMID 21414480
Annotated as: GO:0051726

Computational modeling and the theory of nonlinear dynamical systems allow one to not simply describe the events of the cell cycle, but also to understand why these events occur, just as the theory of gravitation allows one to understand why cannonballs fly in parabolic arcs. The simplest examples of the eukaryotic cell cycle operate like autonomous oscillators. Here, we present the basic theory of oscillatory biochemical circuits in the context of the Xenopus embryonic cell cycle. We examine Boolean models, delay differential equation models, and especially ordinary differential equation (ODE) models. For ODE models, we explore what it takes to get oscillations out of two simple types of circuits (negative feedback loops and coupled positive and negative feedback loops). Finally, we review the procedures of linear stability analysis, which allow one to determine whether a given ODE model and a particular set of kinetic parameters will produce oscillations.